Aurora B signaling
Signed pathway graph from NCI-PID. Organism: Homo sapiens.
Genes (26): AURKB, AURKC, BIRC5, BUB1, CBX5, CDCA8, CENPA, DES, EVI5, INCENP, KIF20A, KIF2C, NDC80, NPM1, NSUN2, NUCLEOLIN, PEBP1, PPP1CC, PPP2R5D, PSMA3, RASA1, SEPTIN1, SGO1, STMN1, TACC1, VIM

- AURKB activates or gives rise to (+) Histone H3; DES; VIM; MLCK; Condensin I complex; STMN1; NDC80; CENPA
- AURKB promotes (+) spindle checkpoint (process)
- mitosis activates or gives rise to (+) Histone H3; MLCK
- Histone H3 activates or gives rise to (+) CBX5
- mitotic prometaphase activates or gives rise to (+) Chromosomal passenger complex/Cul3 protein complex; Condensin I complex; KIF2C; Chromosomal passenger complex
- Condensin I complex activates or gives rise to (+) Condensin I complex
- NPM1 is released or formed from NSUN2/NPM1/Nucleolin
- NCL is released or formed from NSUN2/NPM1/Nucleolin
- anaphase activates or gives rise to (+) Centraspindlin; VIM
- BUB1 activates or gives rise to (+) Chromosomal passenger complex
- BUB1 promotes (+) spindle checkpoint (process)
- G2/M transition of mitotic cell cycle activates or gives rise to (+) CBX5; CENPA
- Aurora B/PP1-gamma is a complex of PPP2R5D, PPP1CC, AURKB
- Aurora B/PP2A is a complex of PPP2R5D, PPP1CC, AURKB
- mitotic metaphase/anaphase transition activates or gives rise to (+) Chromosomal passenger complex; Chromosomal passenger complex/Cul3 protein complex
- Aurora C/Aurora B/INCENP is a complex of mitosis, INCENP, AURKB, AURKC
- Aurora A activates or gives rise to (+) CENPA
- KIF20A activates or gives rise to (+) Chromosomal passenger complex
- PEBP1 activates or gives rise to (+) Chromosomal passenger complex
- Aurora B/RasGAP is a complex of RASA1, AURKB
- Aurora B/RasGAP/Survivin is a complex of BIRC5, Aurora B/RasGAP
- RhoA/GDP activates or gives rise to (+) RhoA/GTP
- hSgo1/Aurora B/Survivin is a complex of mitotic prometaphase, BIRC5, AURKB, SGOL1
- Aurora B/TACC1 is a complex of mitosis, AURKB, TACC1
- response to DNA damage stimulus activates or gives rise to (+) CBX5
- Chromosomal passenger complex is a complex of CDCA8, AURKB, BIRC5, INCENP
- Chromosomal passenger complex activates or gives rise to (+) KIF2C; CENPA; Centraspindlin
- Chromosomal passenger complex/Cul3 protein complex is a complex of Cul3 protein complex, Chromosomal passenger complex
- Chromosomal passenger complex/Cul3 protein complex activates or gives rise to (+) Chromosomal passenger complex/Cul3 protein complex
- Aurora B/HC8 Proteasome is a complex of PSMA3, Chromosomal passenger complex/Cul3 protein complex
- Aurora B/HC8 Proteasome promotes (+) proteasomal ubiquitin-dependent protein catabolic process (process)
- Chromosomal passenger complex/EVI5 is a complex of anaphase, EVI5, Chromosomal passenger complex
- Chromosomal passenger complex/EVI5 promotes (+) cytokinesis (process)
- Centraspindlin activates or gives rise to (+) RhoA/GTP; Centraspindlin
- Centraspindlin promotes (+) cytokinesis (process)
- CENPA activates or gives rise to (+) Chromosomal passenger complex
- cytokinesis activates or gives rise to (+) DES
- DES promotes (+) cytokinesis (process)
- NSUN2 is released or formed from mitosis, AURKB, cytokinesis, NSUN2/NPM1/Nucleolin
- Aurora B/Septin1 is a complex of cytokinesis, AURKB, SEPT1